Relations between molecules in a Homo sapiens pathway from HumanCyc.
Pathway Commons derived these pairs by rule from the database's reactions. Any PMIDs belong to those reactions, and may not test the pair.

- 2-[4-[4-(2-hydroxy-4,4-dimethyl-2-morpholin-4-iumyl)phenyl]phenyl]-4,4-dimethyl-2-morpholin-4-iumol affects CHKA [PMID 17007874, 20299452].
- CEPT1 catalyses a step that precedes the step catalysed by PEDS1 [PMID 226153, 4150797].
- CHKA catalyses a step that precedes the step catalysed by PCYT1A [PMID 7918629, 9593753, 17007874, 19915674]; PCYT1B [PMID 9593753, 17007874, 19915674].
- CHKB catalyses a step that precedes the step catalysed by PCYT1A [PMID 7918629, 9593753, 17007874, 19915674]; PCYT1B [PMID 9593753, 17007874, 19915674]; PCYT2 [PMID 9083101, 11044454, 18583706, 19915674].
- Each of ETNK1, ETNK2 catalyses a step that precedes the step catalysed by PCYT2 [PMID 9083101, 11044454, 18583706, 19915674].
- FAR1 catalyses a step that precedes the step catalysed by AGPS [PMID 8186247, 15220348].
- FAR2 catalyses a step that precedes the step catalysed by AGPS [PMID 8186247].
- GNPAT catalyses a step that precedes the step catalysed by AGPS [PMID 8186247, 9459311, 9536089].
- PCYT1A catalyses a step that precedes the step catalysed by CEPT1 [PMID 226153, 7918629, 8244986, 9593753, 10191259, 10893425 and 2 more].
- PCYT1B catalyses a step that precedes the step catalysed by CEPT1 [PMID 226153, 8244986, 9593753, 10191259, 10893425, 12216837 and 1 more].
- PCYT2 catalyses a step that precedes the step catalysed by CEPT1 [PMID 226153, 9083101, 10191259, 10893425, 12216837, 12221122 and 2 more]; SELENOI [PMID 9083101, 10191259, 10893425, 12216837, 12221122, 17132865 and 1 more].
- SELENOI catalyses a step that precedes the step catalysed by PEDS1 [PMID 4150797].
- choline is consumed under control of CHKA, CHKB [PMID 17007874, 19915674].
- 1-alkyl-sn-glycerol 3-phosphate is consumed under control of AGPAT1 [PMID 838734].
- long-chain fatty alcohol is consumed under control of AGPS [PMID 8186247].
- acyl-CoA is consumed under control of AGPAT1 [PMID 838734, 9212163, 9461603, 15367102, 16495223, 16620771 and 6 more].
- choline phosphate(1-) is consumed under control of PCYT1A [PMID 7918629]; PCYT1B.
- long-chain fatty acyl-CoA is consumed under control of FAR1 [PMID 15220348]; FAR2; GNPAT [PMID 9536089].
- 1-alkyl-2-acyl-sn-glycero-3-phosphoethanolamine is consumed under control of PEDS1 [PMID 4150797].
- CTP(4-) is consumed under control of PCYT1A [PMID 7918629, 9593753]; PCYT1B [PMID 9593753]; PCYT2 [PMID 9083101, 18583706].
- 1-alkyl-2-acyl-sn-glycerol is consumed under control of CEPT1 [PMID 226153]; SELENOI.
- ethanolaminium(1+) is consumed under control of CHKB, ETNK2; ETNK1 [PMID 11044454].
- glycerone phosphate(2-) is consumed under control of GNPAT [PMID 8186247, 9459311, 9536089, 10215861, 10553003, 11237722].
- CDP-ethanolamine(1-) is consumed under control of CEPT1 [PMID 226153, 10191259, 10893425, 12216837, 12221122, 17132865]; SELENOI [PMID 10191259, 10893425, 12216837, 12221122, 17132865].
- O-phosphonatoethanaminium(1-) is consumed under control of PCYT2 [PMID 9083101].
- CDP-choline(1-) is consumed under control of CEPT1 [PMID 226153, 8244986, 10191259].
- choline is used to produce choline phosphate(1-).
- 1-alkyl-sn-glycerol 3-phosphate is used to produce coenzyme A(4-).
- long-chain fatty alcohol is used to produce 1-alkylglycerone 3-phosphate, long-chain fatty acid.
- 1-alkylglycerone 3-phosphate is used to produce 1-alkyl-sn-glycerol 3-phosphate.
- Each of 1-(alk-1-enyl)-2-acyl-sn-glycero-3-phosphoethanolamine, ethanolaminium(1+) is used to produce O-phosphonatoethanaminium(1-).
- acyl-CoA is used to produce coenzyme A(4-) [PMID 4721607, 8049197, 8186247, 8241273, 8407899, 9212163 and 65 more].
- choline phosphate(1-) is used to produce CDP-choline(1-).
- long-chain fatty acyl-CoA is used to produce long-chain fatty alcohol; coenzyme A(4-) [PMID 11673457, 11696000, 15638818, 16423998, 16934754, 16940157 and 10 more].
- L-serine zwitterion is used to produce ethanolaminium(1+).
- 1-alkyl-2-acyl-sn-glycero-3-phosphoethanolamine is used to produce 1-(alk-1-enyl)-2-acyl-sn-glycero-3-phosphoethanolamine.
- CTP(4-) is used to produce CDP-ethanolamine(1-) [PMID 9083101, 18583706]; CDP-choline(1-).
- 1-alkyl-2-acyl-sn-glycerol is used to produce 1-alkyl-2-acyl-sn-glycero-3-phosphoethanolamine, 2-acyl-1-alkyl-sn-glycero-3-phosphocholine, cytidine 5'-monophosphate(2-).
- glycerone phosphate(2-) is used to produce coenzyme A(4-) [PMID 8186247, 9459311, 9536089, 10215861, 10553003, 11237722].
- CDP-ethanolamine(1-) is used to produce 1-alkyl-2-acyl-sn-glycero-3-phosphoethanolamine; cytidine 5'-monophosphate(2-) [PMID 10191259, 10893425, 12216837, 12221122, 17132865].
- O-phosphonatoethanaminium(1-) is used to produce CDP-ethanolamine(1-).
- CDP-choline(1-) is used to produce 1-O-(alk-1-enyl)-2-O-acyl-sn-glycero-3-phosphocholine, 2-acyl-1-alkyl-sn-glycero-3-phosphocholine, cytidine 5'-monophosphate(2-).
- AGPAT1 controls production of coenzyme A(4-) [PMID 838734, 9212163, 9461603, 15367102, 16495223, 16620771 and 6 more].
- AGPS controls production of 1-alkylglycerone 3-phosphate, long-chain fatty acid [PMID 8186247].
- CEPT1 controls production of 1-O-(alk-1-enyl)-2-O-acyl-sn-glycero-3-phosphocholine [PMID 8244986]; 1-alkyl-2-acyl-sn-glycero-3-phosphoethanolamine, 2-acyl-1-alkyl-sn-glycero-3-phosphocholine [PMID 226153]; cytidine 5'-monophosphate(2-) [PMID 226153, 8244986, 10191259, 10893425, 12216837, 12221122 and 1 more].
- CHKA controls production of choline phosphate(1-) [PMID 17007874].
- CHKB controls production of O-phosphonatoethanaminium(1-), choline phosphate(1-).
- ETNK1 controls production of O-phosphonatoethanaminium(1-) [PMID 11044454].
- ETNK2 controls production of O-phosphonatoethanaminium(1-).
- FAR1 controls production of coenzyme A(4-), long-chain fatty alcohol [PMID 15220348].
- FAR2 controls production of long-chain fatty alcohol; coenzyme A(4-) [PMID 15220348].
- GNPAT controls production of coenzyme A(4-) [PMID 8186247, 9459311, 9536089, 10215861, 10553003, 11237722].
- PCYT1A controls production of CDP-choline(1-) [PMID 7918629].
- PCYT1B controls production of CDP-choline(1-).
- PCYT2 controls production of CDP-ethanolamine(1-) [PMID 9083101, 18583706].
- PEDS1 controls production of 1-(alk-1-enyl)-2-acyl-sn-glycero-3-phosphoethanolamine [PMID 4150797].
- SELENOI controls production of 1-alkyl-2-acyl-sn-glycero-3-phosphoethanolamine; cytidine 5'-monophosphate(2-) [PMID 10191259, 10893425, 12216837, 12221122, 17132865].
- 1-alkyl-sn-glycerol 3-phosphate reacts with acyl-CoA.
- choline phosphate(1-) reacts with CTP(4-).
- long-chain fatty acyl-CoA reacts with glycerone phosphate(2-).
- CTP(4-) reacts with O-phosphonatoethanaminium(1-).
- 1-alkyl-2-acyl-sn-glycerol reacts with CDP-choline(1-), CDP-ethanolamine(1-).

Genes (15): AGPAT1, AGPS, CEPT1, CHKA, CHKB, ETNK1, ETNK2, FAR1, FAR2, GNPAT, PCYT1A, PCYT1B, PCYT2, PEDS1, SELENOI
Small molecules (23): 1-(alk-1-enyl)-2-acyl-sn-glycero-3-phosphoethanolamine; 1-O-(alk-1-enyl)-2-O-acyl-sn-glycero-3-phosphocholine; 1-alkyl-2-acyl-sn-glycero-3-phosphoethanolamine; 1-alkyl-2-acyl-sn-glycerol; 1-alkyl-sn-glycerol 3-phosphate; 1-alkylglycerone 3-phosphate; 2-[4-[4-(2-hydroxy-4,4-dimethyl-2-morpholin-4-iumyl)phenyl]phenyl]-4,4-dimethyl-2-morpholin-4-iumol; 2-acyl-1-alkyl-sn-glycero-3-phosphocholine; CDP-choline(1-); CDP-ethanolamine(1-); CTP(4-); L-serine zwitterion; O-phosphonatoethanaminium(1-); acyl-CoA; choline; choline phosphate(1-); coenzyme A(4-); cytidine 5'-monophosphate(2-); ethanolaminium(1+); glycerone phosphate(2-); long-chain fatty acid; long-chain fatty acyl-CoA; long-chain fatty alcohol

Pathway: plasmalogen biosynthesis